LXR in cholesterol homeostasis and activation of signaling pathways through activation
Targeting Pathways Implicated in Cholesterol Metabolism for Novel Cancer Therapy. Yi Zhou, et al. Cancers (Basel). 2026 Feb;18(3). PMC12896992, F3

LXR in cholesterol homeostasis and activation of signaling pathways through activation. LXR is composed of two isoforms, LXRα and LXRβ, which regulate cholesterol and lipid homeostasis. Once the ligand gets attached to LXR, corepressor gets detached and activates the genes involved in cholesterol efflux, such as ABCA1 and ABCG1, and transports the cholesterol to HDL. Activation of LXR promotes cholesterol efflux and disrupts cholesterol-dependent oncogenic signaling, leading to cell cycle arrest, suppression of cancer cell proliferation, and reduced cell survival. Abbreviations: ABCA1: ATP-binding cassette subfamily A member 1; ABCG1, ATP-binding cassette subfamily G member 1; DNA, deoxyribonucleic acid; E2F2, E2F transcription factor 2; EGFR, epidermal growth factor receptor; HDL, high-density lipoprotein; LXR, liver X receptor; LXRα, liver X receptor α; LXRβ, liver X receptor β; NF-κB, nuclear factor kappa-light-chain-enhancer of activated B cells; NR1H2, nuclear receptor subfamily 1 group H member 2; NR1H3, nuclear receptor subfamily 1 group H member 3; PI3K, phosphoinositide 3-kinase; RAS, rat sarcoma virus; RAF, rapidly accelerated fibrosarcoma; RXR, retinoid X receptor; SKP2, S-phase kinase-associated protein 2

Text mining of the figure suggests these Homo sapiens genes: SKP2, ABCA1, ABCG1, EGFR, E2F2
